Left side:
- FADH2-C4alpha-hydroperoxide [FADH2-C4α-hydroperoxide(2−)]: CHEBI:142775; formula C27H33N9O17P2, charge -2; SMILES Cc1cc2c(cc1C)N(C[C@H](O)[C@H](O)[C@H](O)COP(=O)([O-])OP(=O)([O-])OC[C@H]1O[C@@H](n3cnc4c(N)ncnc43)[C@H](O)[C@@H]1O)C1=NC(=O)NC(=O)C1(OO)N2
- rifampicin [rifampicin zwitterion]: CHEBI:71365; formula C43H58N4O12, charge 0; SMILES CO[C@H]1/C=C/O[C@@]2(C)Oc3c(C)c([O-])c4c(O)c(c(/C=N/N5CC[NH+](C)CC5)c(O)c4c3C2=O)NC(=O)/C(C)=C\C=C\[C@H](C)[C@H](O)[C@@H](C)[C@@H](O)[C@@H](C)[C@H](OC(C)=O)[C@@H]1C
- NADPH [NADPH(4−)]: CHEBI:57783; formula C21H26N7O17P3, charge -4; SMILES NC(=O)C1=CN([C@@H]2O[C@H](COP(=O)([O-])OP(=O)([O-])OC[C@H]3O[C@@H](n4cnc5c(N)ncnc54)[C@H](OP(=O)([O-])[O-])[C@@H]3O)[C@@H](O)[C@H]2O)C=CC1
Right side:
- rifampicin hemiaminal [rifampicin hemiaminal(2−)]: CHEBI:142729; formula C43H56N4O13, charge -2; SMILES CO[C@H]1/C=C/O[C@@]2(C)Oc3c(C)c([O-])c4c(c3C2=O)C([O-])=C(/C=N/N2CCN(C)CC2)C(O)(NC(=O)/C(C)=C\C=C\[C@H](C)[C@H](O)[C@@H](C)[C@@H](O)[C@@H](C)[C@H](OC(C)=O)[C@@H]1C)C4=O
- FADH2 [FADH2(2−)]: CHEBI:58307; formula C27H33N9O15P2, charge -2; SMILES Cc1cc2c(cc1C)N(C[C@H](O)[C@H](O)[C@H](O)COP(=O)([O-])OP(=O)([O-])OC[C@H]1O[C@@H](n3cnc4c(N)ncnc43)[C@H](O)[C@@H]1O)c1[nH]c(=O)[nH]c(=O)c1N2
- NADP(+) [NADP(3−)]: CHEBI:58349; formula C21H25N7O17P3, charge -3; SMILES NC(=O)c1ccc[n+]([C@@H]2O[C@H](COP(=O)([O-])OP(=O)([O-])OC[C@H]3O[C@@H](n4cnc5c(N)ncnc54)[C@H](OP(=O)([O-])[O-])[C@@H]3O)[C@@H](O)[C@H]2O)c1
- H2O [water]: CHEBI:15377; formula H2O, charge 0; SMILES O
- H(+) [hydron]: CHEBI:15378; formula H, charge 1; SMILES [H+]
Reaction SMILES (left to right): CC1=CC2=C(C=C1C)N(C[C@H](O)[C@H](O)[C@H](O)COP(=O)([O-])OP(=O)([O-])OC[C@H]1O[C@@H](N3C=NC4=C3N=CN=C4N)[C@H](O)[C@@H]1O)C1=NC(=O)NC(=O)C1(OO)N2.CO[C@H]1/C=C/O[C@@]2(C)OC3=C(C2=O)C2=C(O)\C(/C=N/N4CC[NH+](C)CC4)=C(NC(=O)/C(C)=C\C=C\[C@H](C)[C@H](O)[C@@H](C)[C@@H](O)[C@@H](C)[C@H](OC(C)=O)[C@@H]1C)/C(O)=C\2C(/[O-])=C\3C.NC(=O)C1=CN([C@@H]2O[C@H](COP(=O)([O-])OP(=O)([O-])OC[C@H]3O[C@@H](N4C=NC5=C4N=CN=C5N)[C@H](OP(=O)([O-])[O-])[C@@H]3O)[C@@H](O)[C@H]2O)C=CC1>>CO[C@H]1/C=C/O[C@@]2(C)OC3=C(C)C([O-])=C4C(=O)C(O)(NC(=O)/C(C)=C\C=C\[C@H](C)[C@H](O)[C@@H](C)[C@@H](O)[C@@H](C)[C@H](OC(C)=O)[C@@H]1C)C(/C=N/N1CCN(C)CC1)=C([O-])C4=C3C2=O.CC1=CC2=C(C=C1C)N(C[C@H](O)[C@H](O)[C@H](O)COP(=O)([O-])OP(=O)([O-])OC[C@H]1O[C@@H](N3C=NC4=C3N=CN=C4N)[C@H](O)[C@@H]1O)C1=C(N2)C(=O)NC(=O)N1.NC(=O)C1=CC=C[N+]([C@@H]2O[C@H](COP(=O)([O-])OP(=O)([O-])OC[C@H]3O[C@@H](N4C=NC5=C4N=CN=C5N)[C@H](OP(=O)([O-])[O-])[C@@H]3O)[C@@H](O)[C@H]2O)=C1.[H]O[H].[H+]
Status: approved, chemically balanced.

Literature: PMID:29578336

These participants make up RHEA:58700: FADH2-C4alpha-hydroperoxide + rifampicin + NADPH = rifampicin hemiaminal + FADH2 + NADP(+) + H2O + H(+)
Comment: RHEA:58700 part of RHEA:58696
